# 4-Fluorocatechol
KEGG compound C16473

## Properties
Formula: C6H5FO2
Exact mass: 128.0274
Mol weight: 128.10

## Reactions
4-Fluorocyclohexadiene-cis,cis-1,2-diol + NAD+ <=> 4-Fluorocatechol + NADH + H+ (R08105, EC 1.3.1.-)
5-Fluorocyclohexadiene-cis,cis-1,2-diol-1-carboxylate + NAD+ <=> 4-Fluorocatechol + NADH + CO2 + H+ (R08112, EC 1.3.1.25)
4-Fluorocyclohexadiene-cis,cis-1,2-diol-1-carboxylate + NAD+ <=> 4-Fluorocatechol + NADH + CO2 + H+ (R08113, EC 1.3.1.25)
4-Fluorocatechol + Oxygen <=> 3-Fluoro-cis,cis-muconate (R08115, EC 1.13.11.1)

## Pathways
Fluorobenzoate degradation (map00364)
Metabolic pathways (map01100)
Microbial metabolism in diverse environments (map01120)
Degradation of aromatic compounds (map01220)

## Cross-references
CAS: 367-32-8
PubChem: 47205769
ChEBI: 80515
PDB-CCD: 3N8[PDBj]
J-GLOBAL: J634.609J
